NFKB activation in pathogenesis and therapy of cancer
Targeting Nuclear Factor-κB in mouse models of lung adenocarcinoma. Carter Van Waes. Cancer Discov. 2011 Aug;1(3):200-202. PMC3526371, F1

NF-κB activation in pathogenesis and therapy of cancer. A. Canonical NF-κB activation is inducible by chronic exposure to bacteria, certain viral products, chemical promoters, carcinogens, cytotoxic agents and reactive oxygen species (ROS). Repeated DNA damage may result in constitutive activation of oncogenes upstream of the IKK complex, including EGFR, Her2, and KRAS. Intermediate kinases convey signals to the Inhibitor-κB complex formed by IKKα, β and γ, and IKKβ and CK2 phosphorylate Inhibitor-κB, marking it for ubiquitination and proteasome degradation. P105/RELA or cREL is processed to NF-κB1 (p50)/RELA or cREL heterodimers, which translocate to the nucleus and bind promoters of genes regulating proliferation, apoptosis, migration inflammation, angiogenesis, and innate immunity. B. Inactivation of tumor suppressor p53 enhances NF-κB activation. C. Non-canonical Pathway. The alternative pathway may be activated by other TNF family members via NIK, and involves IKKα/IKKα homodimers, which activate NF-κB2/p100 for processing into p52/RelB heterodimers. The Rel-B/p52 heterodimer then translocates into the nucleus to bind the promoters of genes whose products are important for the malignant phenotype in some cancers and B cell development and adaptive immunity. Red highlighted activators in adenocarcinoma include EGFR, Her2, KRAS; Inhibitors of NF-κB activation under clinical investigation include proteasome and IKK antagonists. Abbreviations: NF-κB, nuclear factor κB; IKK, Inhibitor-κB kinase; NIK, NF-κB inducing kinase; TNFR, Tumor Necrosis Factor Receptor; IL-1R, Interleukin 1 R; EGFR, Epidermal Growth Factor Receptor; TRAF, TNF receptor associated factor; TAK, transforming growth factor-beta activated kinase; FAK, Focal Adhesion Kinase; CK2, casein kinase 2; PI3-K, phosphatidylinositol 3-kinase; PDK, 3-phosphoinisitide dependent protein kinase

Candidate Homo sapiens genes, from OCR of the figure and alias matching: EGFR, LTB, KRAS, MYD88, TRAF6, TRAF2, PDK1, PTEN, RELA
